Equation: an alpha-D-Man-(1->2)-alpha-D-Man-(1->2)-alpha-D-Man-(1->3)-[alpha-D-Man-(1->3)-alpha-D-Man-(1->6)]-beta-D-Man-(1->4)-beta-D-GlcNAc-(1->4)-alpha-D-GlcNAc-diphospho-di-trans,poly-cis-dolichol + a di-trans,poly-cis-dolichyl beta-D-mannosyl phosphate = an alpha-D-Man-(1->2)-alpha-D-Man-(1->2)-alpha-D-Man-(1->3)-[alpha-D-Man-(1->2)-alpha-D-Man-(1->3)-alpha-D-Man-(1->6)]-beta-D-Man-(1->4)-beta-D-GlcNAc-(1->4)-alpha-D-GlcNAc-diphospho-di-trans,poly-cis-dolichol + a di-trans,poly-cis-dolichyl phosphate + H(+)
Participants:
- an alpha-D-Man-(1->2)-alpha-D-Man-(1->2)-alpha-D-Man-(1->3)-[alpha-D-Man-(1->3)-alpha-D-Man-(1->6)]-beta-D-Man-(1->4)-beta-D-GlcNAc-(1->4)-alpha-D-GlcNAc-diphospho-di-trans,poly-cis-dolichol: POLYMER:19517; formula C72H122N2O47P2(C5H8)n-1, charge (-2)(0)n-1; polymer of CHEBI:132516
- a di-trans,poly-cis-dolichyl beta-D-mannosyl phosphate: POLYMER:19501; formula C26H46O9P(C5H8)n-1, charge (-1)(0)n-1; polymer of CHEBI:58211
- an alpha-D-Man-(1->2)-alpha-D-Man-(1->2)-alpha-D-Man-(1->3)-[alpha-D-Man-(1->2)-alpha-D-Man-(1->3)-alpha-D-Man-(1->6)]-beta-D-Man-(1->4)-beta-D-GlcNAc-(1->4)-alpha-D-GlcNAc-diphospho-di-trans,poly-cis-dolichol: POLYMER:19518; formula C78H132N2O52P2(C5H8)n-1, charge (-2)(0)n-1; polymer of CHEBI:132517
- a di-trans,poly-cis-dolichyl phosphate: POLYMER:19498; formula C20H35O4P(C5H8)n-1, charge (-2)(0)n-1; polymer of CHEBI:57683
- H(+) [hydron]: CHEBI:15378; formula H, charge 1; SMILES [H+]
Status: approved, chemically balanced.

Enzymes curated in Swiss-Prot (7 proteins, 7 organisms):
- Arabidopsis thaliana (Mouse-ear cress): ALG9 (Q9FZ49; physiological direction left-to-right; experimental; PMID:20023196)
- Homo sapiens (Human): ALG9 (Q9H6U8; physiological direction left-to-right; experimental; PMID:15148656, PMID:15945070)
- Saccharomyces cerevisiae (strain ATCC 204508 / S288c) (Baker's yeast): ALG9 (P53868; physiological direction left-to-right; experimental; PMID:15987956)
- Caenorhabditis elegans: algn-9 (P54002; by similarity)
- Drosophila melanogaster (Fruit fly): Alg9 (Q9VBV8; by similarity)
- Mus musculus (Mouse): Alg9 (Q8VDI9; physiological direction left-to-right; by similarity)
- Schizosaccharomyces pombe (strain 972 / ATCC 24843) (Fission yeast): alg9 (Q9P7Q9)

Literature: PMID:15987956, PMID:10660594, PMID:20023196, PMID:15148656, PMID:15945070

Enzyme classification: EC 2.4.1.259, dolichyl-P-Man:Man6GlcNAc2-PP-dolichol alpha-1,2-mannosyltransferase
Gene Ontology function: GO:0052926 dol-P-Man:Man(6)GlcNAc(2)-PP-Dol alpha-1,2-mannosyltransferase activity
Cross-references: MetaCyc RXN-5467; KEGG R06259
Rhea entry RHEA:29531.
